Escherichia coli serotype O:56 O antigen biosynthesis (MetaCyc pathway; reactions matched in BKMS-react)

1. UDP-alpha-D-glucose + N-acetyl-D-glucosaminyl-diphospho-ditrans,octacis-undecaprenol = UDP + beta-D-glucosyl-(1->4)-N-acetyl-D-glucosaminyl-diphospho-ditrans,octacis-undecaprenol
   enzyme: N-acetylglucosaminyldiphosphoundecaprenol glucosyltransferase (EC 2.4.1.188); UDP-Glc:alpha-D-GlcNAc-glucosaminyl-diphosphoundecaprenol beta-1,3-glucosyltransferase (EC 2.4.1.305)
   note: natural substrates
   ids: KEGG R06047,R06062; MetaCyc 2.4.1.188-RXN,RXN-14559; BRENDA BR44183,BS322283
2. UDP-N-acetyl-alpha-D-glucosamine + ditrans,octacis-undecaprenyl phosphate = UMP + N-acetyl-alpha-D-glucosaminyl-diphospho-ditrans,octacis-undecaprenol
   enzyme: UDP-N-acetylglucosamine-undecaprenyl-phosphate N-acetylglucosaminephosphotransferase (EC 2.7.8.33) [Escherichia coli K-12 wecA; Bacillus subtilis subsp. subtilis str. 168 tagO]
   note: natural substrates
   ids: KEGG R08856; MetaCyc GLCNACPTRANS-RXN; BRENDA BR49478
3. CMP-N-acetyl-beta-neuraminate + beta-D-Glc-(1rarr3)-alpha-D-GlcNAc-PP-Und = CMP + alpha-Neu5Ac-(2rarr3)-beta-D-Glc-(1rarr3)-alpha-D-GlcNAc-PP-Und + H+
   enzyme:  (EC 2.4.1)
   note: natural substrates
   ids: MetaCyc RXN-22083
4. UDP-alpha-D-galactose + alpha-Neu5Ac-(2rarr3)-beta-D-Glc-(1rarr3)-alpha-D-GlcNAc-PP-Und = UDP + alpha-Neu5Ac-(2rarr3)-[alpha-D-Gal-(1rarr2)]-beta-D-Glc-(1rarr3)-alpha-D-GlcNAc-PP-Und + H+
   enzyme:  (EC 2.4.1)
   note: natural substrates
   ids: MetaCyc RXN-22084
5. alpha-Neu5Ac-(2rarr3)-[alpha-D-Gal-(1rarr2)]-beta-D-Glc-(1rarr3)-alpha-D-GlcNAc-PP-Und + H+ = alpha-Neu5Ac-(2rarr3)-[alpha-D-Gal-(1rarr2)]-beta-D-Glc-(1rarr3)-alpha-D-GlcNAc-PP-Und + H+
   enzyme: no enzyme assigned
   note: natural substrates
   ids: MetaCyc RXN-22123
6. alpha-Neu5Ac-(2rarr3)-[alpha-D-Gal-(1rarr2)]-beta-D-Glc-(1rarr3)-alpha-D-GlcNAc-PP-Und = Escherichia coli serotype O:56 O antigen + di-trans,octa-cis-undecaprenyl diphosphate + H+
   enzyme:  (EC 2.4.99)
   note: natural substrates, protein
   ids: MetaCyc RXN-22124
Gene names in square brackets are Swiss-Prot proteins with that EC number.